Sphingosine-1-phosphate phosphatases
Organism: Homo sapiens
Source: HGNC, mainclass

Members (2):
- SGPP1, SGPP2